Curated chemical-gene interactions, Comparative Toxicogenomics Database
Organism: Mus musculus

The compound results in decreased expression of mRNA:
- Ifng, Il1b, Il4, Ptgs2, Tnf (PMID 15914323)

Interactions in context:
- P2RX7 gene mutant form results in decreased susceptibility to the compound (PMID 30545933)

Effects on cell and tissue processes:
- [[the compound co-treated with Adenosine Triphosphate] results in increased activity of P2RX4 protein] which results in increased positive regulation of cytosolic calcium ion concentration, in Microglia, Cell Line, Transformed (PMID 30545933)
- the compound promotes the reaction [Adenosine Triphosphate results in increased positive regulation of cytosolic calcium ion concentration], in Microglia, Cell Line, Transformed (PMID 30545933)
- P2RX7 gene mutant form inhibits the reaction [[the compound co-treated with Adenosine Triphosphate] results in increased positive regulation of cytosolic calcium ion concentration], in Microglia, Cell Line, Transformed (PMID 30545933)

Compound: ginsenoside compound K (MeSH C112772)
